Gene list: CUTIN_BIOSYNTHESIS
Species: Arabidopsis thaliana
Database: PlantGSEA
Description: cutin biosynthesis
Collection: other

Genes (8):
CYP86A1, CYP704B1, HTH, CYP77A6, CYP86A2, CYP94C1, CYP86A8, CYP86A4
